AHR signaling pathway
Signaling network map of the aryl hydrocarbon receptor. Soujanya D. Yelamanchi, et al. J Cell Commun Signal. 2016 Dec;10(4):341-346. PMC5143322, F1

A schematic representation of AHR signaling pathway. The pathway map represents reactions of AHR signaling pathway that are documented in NetPath. Different types of reactions and molecules are distinguished with different colors and arrows as provided in the legend

Candidate Homo sapiens genes, from OCR of the figure and alias matching: PRKCA, PTEN, ALCAM, JUN, RELA, E11S, AHR, AR, TRA
